MNXR186510: reaction in the MetaNetX namespace

Reaction: H(+) (MNXM1) + D-galactofuranose (MNXM507472) + 4-nitrophenol (MNXM526) = 4-nitrophenyl-beta-D-galactofuranoside (MNXM818518) + H2O (WATER)
Mass and charge balanced.
EC numbers: 3.2.1.M10

The same reaction in each source database:
- MetaCyc RXN-18818: 4-nitrophenyl-beta-D-galactofuranoside + H2O => D-galactofuranose + 4-nitrophenol + H+
- ModelSEED rxn45797: H2O + 4-nitrophenyl-beta-D-galactofuranoside = PNP + D-galactofuransoe
